DNA polymerase zeta
Homo sapiens, CORUM

Synonyms: MAD2L2-POLD2-POLD3-REV3L complex
Functions: translesion synthesis
Cell line: HEK293 cells
Purification: pull down; ion exchange chromatography
Reference: PMID 24449906

Subunits (4):
- POLD2 (DNA polymerase delta 2, accessory subunit): DNA polymerase delta subunit 2
- POLD3 (DNA polymerase delta 3, accessory subunit): DNA polymerase delta subunit 3
- REV3L (REV3 like, DNA directed polymerase zeta catalytic subunit): DNA polymerase zeta catalytic subunit
- MAD2L2 (mitotic arrest deficient 2 like 2): Mitotic spindle assembly checkpoint protein MAD2B
